Possible Homo sapiens genes, matched automatically to the figure's text: FAS, BID, BAD, BAX
Possible Mus musculus genes, matched automatically to the figure's text: Fasl, Fas, Bid, Bad, Bax

Caption: The apoptotic pathway to cell death from the perspective of the Bcl-2 family of proteins.1, The intrinsic pathway is initiated by various signals, principally extracellular stimuli. 2, The extrinsic pathway is activated by Fas ligand or TRAIL, subsequently activating caspase-8. Caspase-8 transforms Bid into truncated Bid. In addition, caspase-8 initiates a cascade of caspase activation. 3, BH3-only proteins (Bim, Bid, Bad, Noxa, Puma) engage with anti-apoptotic Bcl-2 family proteins to relieve their inhibition of Bax and Bak to activate them. 4, Next, Bax and Bak are oligomerized and activated, leading to mitochondrial outer membrane permeabilization. 5, Once mitochondrial membranes are permeabilized, cytochrome c and/or Smac/DIABLO is released into the cytoplasm, wherein they combine with an adaptor molecule, apoptosis protease-activating factor 1, and an inactive initiator caspase, procaspase-9, within a multiprotein complex called the apoptosome. Smac/DIABLO inhibits inhibitors of apoptosis proteins to activate caspase-9. 6, Caspase-9 activates caspase-3, which is the initiation step for the cascade of caspase activation. Intrinsic and extrinsic pathways converge on caspase-3. Bcl-2 family proteins are also found on the endoplasmic reticulum and the perinuclear membrane in hematopoietic cells, but they are predominantly localized to mitochondria.
Paper: Bcl-2 Inhibitors: Targeting Mitochondrial Apoptotic Pathways in Cancer Therapy. Min H. Kang, et al. Clin Cancer Res. ;15(4):1126-1132. PMC3182268, F1
Pathway figure: Apoptotic pathway to cell death from the perspective of the Bcl-2 family of proteins.1, The intrinsic pathway is initiated by various signals, principally extracellular stimuli
